Regulon: ArsR regulon
Species: Staphylococcus saprophyticus subsp. saprophyticus ATCC 15305
Database: RegPrecise 3
Biological process: Arsenic resistance
Effector: Arsenate; Arsenite
Regulator family: ArsR
Regulator locus tag: SSP2384, SSPP121
Regulog: ArsR - Staphylococcaceae
Regulator type: Transcription factor
Regulation mode: repressor
Size: 11 genes in 3 operons
Method: comparative genomics reconstruction; positions are relative to the first gene's start codon

Regulated operons:
Operon arsR-arsB
  Sites: AATATAGACACCAATCTATATA at -56 (score 5.4); TATATAGATGTTAGTCTATGTA at -40 (score 6.5)
  arsR (SSP2384): arsenical resistance operon repressor
  arsB (SSP2383): arsenic efflux pump protein
Operon arsD-arsA-SSPP117-arsR-arsB-arsC
  Sites: TACATAGACACTAATCTATATA at -65 (score 5.8); TATATAGATGTTAATCTATGGT at -49 (score 6.1)
  arsD (SSPP119): arsenical resistance operon trans-acting ArsD
  arsA (SSPP118): arsenite-transporting ATPase
  SSPP117: putative dehydrogenase
  arsR (SSPP116): arsenical resistance operon repressor
  arsB (SSPP115): arsenic efflux pump protein
  arsC (SSPP114): arsenate reductase
Operon SH0113-arsR3-SE0140
  Sites: ACCATAGATTAACATCTATATA at -257 (score 6.1); TATATAGATTAGTGTCTATGTA at -241 (score 5.8)
  SH0113 (SSPP120): hypothetical protein
  arsR3 (SSPP121): arsenical resistance operon repressor-like protein
  SE0140 (SSPP122): putative permease
